Complex: Anaphase-Promoting Complex, CDH1 variant
Organism: Saccharomyces cerevisiae S288C
Complex Portal accession: CPX-761
Also called: Anaphase-Promoting Complex; Anaphase Promoting Complex/Cyclosome; APC/C; APC; Cyclosome; APC-Cdh1

APC, a key regulator of cell cycle progression, is a conserved cullin-RING E3 ubiqutin ligase which facilitates multiubiqutination of cell cycle proteins, including cyclins, so marking them for proteasomal destruction. Generally believed that APC acts as a scaffold that brings E2 enzymes and substrates into close proximity. APC activity is required for metaphase-anaphase transition, mitotic exit, G1 phase and DNA replication. Targets securin for destruction, which is necessary for chromosome segregation. APC seems to have similar function in meiosis. Co-activators, CDC20 and CDH1, associate with APC core complex (CPX-756) at specific stages of cell cycle, and are thought to be involved in substrate specificity. APC-Cdc20 (CPX-760) is active in presence of high cyclin-cdk activity in M phase but after metaphase when cyclin-cdk activity decreases, Cdh1 is dephosphorylated, Cdc20 is degraded and APC-Cdh1 activated. Ama1 (CPX-762) is meiotic co-activator required for sporulation and contributes to securin degradation and cyclin Clb5 in anaphase of meiosis. All APC co-activators, characterized by the presence of sequence elements, C-box and the IR-tail, that mediate their binding to APC, contain a C-terminal WD40 domain, predicted to fold into a propeller-like structure, believed to recognize APC substrates by interacting with specific recognition elements in substrates, D-boxes and KEN-boxes. Genetic inactivation of APC is lethal.

Properties: MW = 1.7 MDa. APC is an asymmetric triangular complex (200 by 230 A in size), composed of an outer wall that encloses an internal cavity. The largest APC subunit, APC1, bridges two distinct subcomplexes, the “catalytic core” subcomplex including APC2 and APC11, the Cullin and RING-finger subunits that characterize the APC as a member of the multisubunit cullin-RING family of ubiquitin ligases, and the three TPR subunits CDC27, CDC16, and CDC23, and requires APC4 and APC5 to interact with APC1. May also exist as a dimer in vivo. Purified APC forms dimers in vitro, which have enhanced processivity.

Gene Ontology: ubiquitin-protein transferase activity (GO:0004842); protein ubiquitination (GO:0016567); anaphase-promoting complex (GO:0005680); regulation of mitotic cell cycle (GO:0007346); anaphase-promoting complex-dependent catabolic process (GO:0031145); ubiquitin protein ligase activity (GO:0061630)

Components:
- CDC16 (Anaphase-promoting complex subunit CDC16, UniProt P09798)
- CDC26 (Anaphase-promoting complex subunit CDC26, UniProt P14724)
- CDC23 (Anaphase-promoting complex subunit CDC23, UniProt P16522)
- CDC27 (Anaphase-promoting complex subunit CDC27, UniProt P38042)
- MND2 (Anaphase-promoting complex subunit MND2, UniProt P40577)
- DOC1 (Anaphase-promoting complex subunit DOC1, UniProt P53068)
- CDH1 (APC/C activator protein CDH1, UniProt P53197)
- APC1 (Anaphase-promoting complex subunit 1, UniProt P53886)
- APC4 (Anaphase-promoting complex subunit 4, UniProt Q04601)
- APC5 (Anaphase-promoting complex subunit 5, UniProt Q08683)
- APC9 (Anaphase-promoting complex subunit 9, UniProt Q12107)
- APC11 (Anaphase-promoting complex subunit 11, UniProt Q12157)
- SWM1 (Anaphase-promoting complex subunit SWM1, UniProt Q12379)
- APC2 (Anaphase-promoting complex subunit 2, UniProt Q12440)

EC: 6.3.2.19
Evidence: biological system reconstruction evidence based on inference from background scientific knowledge used in manual assertion (ECO:0005547)
References: PMID 15797379, PMID 9695848, PMID 15678131, PMID 16896351, PMID 16364911